pervanadate
Rattus norvegicus, Comparative Toxicogenomics Database, MeSH C076715

Pervanadate results in increased secretion of protein:
- Egf (PMID 12947092)

Pervanadate results in increased cleavage of protein:
- Erbb4 (PMID 9685416)

Pervanadate results in increased phosphorylation of protein:
- Insr (PMID 8404595)

Interactions in context:
- pervanadate inhibits the reaction [EGF protein results in decreased activity of ACO1 protein] (PMID 10889193)
- pervanadate inhibits the reaction [TRH protein results in decreased activity of ACO1 protein] (PMID 10889193)
- pervanadate promotes the reaction [Tetradecanoylphorbol Acetate results in increased activity of ACO1 protein] (PMID 10889193)
- pervanadate inhibits the reaction [EGF protein results in decreased activity of IREB2 protein] (PMID 10889193)
- TAPI-2 inhibits the reaction [pervanadate results in increased secretion of EGF protein] (PMID 12947092)
- pervanadate results in increased cleavage of and results in increased activity of ERBB4 protein (PMID 9685416)
- pyrrolidine dithiocarbamic acid inhibits the reaction [pervanadate results in increased cleavage of ERBB4 protein] (PMID 9685416)
- INS1 protein promotes the reaction [pervanadate results in increased phosphorylation of INSR protein] (PMID 8404595)
- pervanadate promotes the reaction [INS1 protein results in increased uptake of 3-O-Methylglucose] (PMID 8404595)
- Quercetin inhibits the reaction [pervanadate promotes the reaction [INS1 protein results in increased uptake of 3-O-Methylglucose]] (PMID 8404595)
- pervanadate inhibits the reaction [TRH protein results in decreased activity of IREB2 protein] (PMID 10889193)
- pervanadate promotes the reaction [Tetradecanoylphorbol Acetate results in increased activity of IREB2 protein] (PMID 10889193)
- MYLK protein affects the susceptibility to pervanadate (PMID 12020688)
- pervanadate inhibits the reaction [POMC protein results in increased abundance of Corticosterone] (PMID 10518784)

Effects on cell and tissue processes:
- pervanadate inhibits the reaction [Dexamethasone results in increased apoptotic DNA fragmentation], in Lymphocytes, Cell Line, Tumor (PMID 7777588)
- pervanadate results in increased protein tyrosine phosphatase activity, in Adipocytes (PMID 8404595)
